Reaction: 1(F)-beta-D-fructosylsucrose (MNXM6568) [side 1] = 1(F)-beta-D-fructosylsucrose (MNXM6568) [side 2]
Mass and charge balanced. Transport between compartments.

The same reaction in each source database:
- ModelSEED: 1F-beta-D-Fructosylsucrose [outside] = 1F-beta-D-Fructosylsucrose [inside]

Names: RXN0-1683.ce.maizeexp.1-KESTOTRIOSE_1-KESTOTRIOSE

Source identifiers: ModelSEED rxn28566
MetaNetX MNXR178370
